Therapeutic landscape in TP53-mutated AML
TP53-mutated myelodysplastic syndromes and acute myeloid leukemia: a comprehensive overview of targeted approaches. Shweta Deshpande, et al. Front Oncol. 2026 Feb 23;16(NA). PMC12968001, F2

Therapeutic landscape in TP53-mutated AML. This schematic summarizes the rapidly evolving therapeutic landscape in TP53-mutated AML, organized into three mechanistic categories. (1) p53 reactivation aims to restore or modulate aberrant p53 signaling via direct p53 reactivators (e.g., eprenetapopt, COTI-2); (2) Apoptosis modulation through intrinsic mitochondrial pathways, including BCL-2 family inhibition (e.g., venetoclax), promotion of mutant TP53 degradation (e.g., statins) and modulation of complementary survival signals (e.g. SYK); (3) Immunotherapeutic strategies engage macrophage-mediated phagocytosis (anti-CD47 antibodies such as magrolimab), T-cell–based therapies (BiTE and anti-PD-1 and anti-TIM-3 antibodies), antibody–drug or toxin conjugates (e.g., tagraxofusp targeting CD123), and cellular therapies (e.g. CAR-T). ATO, arsenic trioxide; BCL-2, B-cell lymphoma 2; BAX, BCL-2–associated X protein; BAK, BCL-2 antagonist/killer; BiTE, bispecific T-cell engager; CAR, chimeric antigen receptor; CD, cluster of differentiation; HDAC, histone deacetylase; HSP90, heat shock protein 90; IL-1RAP, interleukin-1 receptor accessory protein; MCL-1, myeloid cell leukemia 1; MDM2, mouse double minute 2; NK, natural killer; PD-1, programmed cell death protein 1; PI3K, phosphoinositide 3-kinase; SYK, spleen tyrosine kinase; TIM-3, T-cell immunoglobulin and mucin-domain containing-3; TCR, T-cell receptor; TRK: tropomyosin receptor kinase; mSREBP: mature sterol regulatory element-binding proteins

Text mining of the figure suggests these Homo sapiens genes: BCL2, MDM2, CD33, SYK, FLT3, IL1RAP, BAX, CD47, IL3, SIRPA, ROS1
Text mining of the figure suggests these Mus musculus genes: Bcl2, Mdm2, Cd33, Syk, Flt3, Il1rap, Bax, Cd47, Il3, Sirpa, Ros1
